DTTP biosynthesis in Agrobacterium fabrum (strain C58 / ATCC 33970) (Agrobacterium tumefaciens (strain C58))

Class: Pyrimidine metabolism

Member: Thymidylate synthase, gene thyA (Atu2047), UniProt Q8UDS3, EC 2.1.1.45
  dUMP + (6R)-5,10-methylene-5,6,7,8-tetrahydrofolate = 7,8-dihydrofolate + dTMP [RHEA:12104]
  Location: Cytoplasm
  Evidence for the pathway: by sequence model
